Pathway figure: MiR-7a–Klf4 axis regulating neuroinflammation and ferroptosis resulting in neurodegeneration through various pathways and its targeting by using miR7a and honokiol [Created in BioRender
Paper: MiR-7a–Klf4 axis as a regulator and therapeutic target of neuroinflammation and ferroptosis in Alzheimer’s disease. Madhu Ramesh, et al. NAR Mol Med. 2025 Jul;2(3). PMC12429957, F6
Possible Homo sapiens genes, matched automatically to the figure's text: KLF4, GPX4, TNF, IL6, NLRP3, CASP1
Possible Mus musculus genes, matched automatically to the figure's text: Klf4, Kif4, oh, Gpx4, Tnf, Il6, Nlrp3, Casp1, Il1

Caption: Schematic representation of miR-7a–Klf4 axis regulating neuroinflammation and ferroptosis resulting in neurodegeneration through various pathways and its targeting by using miR7a and honokiol [Created in BioRender. T, G. (2025), https://BioRender.com/dzh3fu8]
